TFDP2 (transcription factor Dp-2 (E2F dimerization partner 2))
Signalling relations curated in SPIKE. Organism: Homo sapiens.

- Member of: p107*/E2F4/DP2* (complex); p130*/E2F4/DP2*/_br_Sin3B/HDAC1/SUV39H1 (complex)
- Interacts with: E2F4 [PMID 10090723]; E2F6 (IP) [PMID 16189514]; E2F2 (IP) [PMID 16189514]; BAG6 (IP) [PMID 16713569]; YWHAE (IP) [PMID 16482218]